Possible Homo sapiens genes, matched automatically to the figure's text: PTEN, CASTOR1, PDK1, SLC38A9, TSC1, BNIP3, EIF2A, TRAF2, DAPK1, TSC2, ATF4, ARF1

Caption: Signaling networks regulating autophagy in tumor endothelial cellsMultiple stress-responsive pathways converge to regulate autophagy: (A) amino acid sensing machinery at the lysosomal surface, including RAG complexes, RAGULATOR, v-ATPase, SLC38A9, and KICSTOR, mediates mTORC1 activation.(B) Growth factor signaling operates through the PI3K-AKT axis to regulate mTORC1 activity via dual mechanisms.(C) VEGF triggers autophagy through VEGFR2-mediated AMPK activation.(D) Hypoxic stress induces autophagy through three parallel pathways: AMPK activation, HIF-1α stabilization, and ER stress induction.(E) ER stress response involves UPR-mediated activation of IRE1 and PERK pathways, while calcium signaling triggers autophagy through DAPK1.(F) Oxidative stress-generated ROS modulates autophagy through GSK-3β and p38/p53 signaling cascades. Gln: glutamine; Arg: arginine; Leu: leucine
Paper: Targeting autophagy in dysfunctional tumor vasculature. Qian Lin, et al. iScience. 2025 Dec 19;28(12). PMC12718167, F2
Pathway figure: Targeting autophagy in dysfunctional tumor vasculature
